Reaction: p-Hydroxybenzyl alcohol + N,N-Dimethyl-4-nitrosoaniline <-> 4-Hydroxybenzaldehyde + 4-(Hydroxylamino)-N,N-dimethylaniline (SABIO-RK)

Rhodococcus erythropolis: NDMA-dependent alcohol dehydrogenase (EC 1.1.99.36).
  - p-Hydroxybenzyl alcohol + N,N-Dimethyl-4-nitrosoaniline => 4-Hydroxybenzaldehyde + 4-(Hydroxylamino)-N,N-dimethylaniline; rate law Allosteric feedback inhibition; pH 7, 20 °C; Km(p-Hydroxybenzyl alcohol) 4.7e-06 M, concentration(p-Hydroxybenzyl alcohol) 1e-06 to 0.2 M, Vmax/Km(p-Hydroxybenzyl alcohol) 2800 s^-1 g^-1, Ki(p-Hydroxybenzyl alcohol) 0.0061 M, Vmax 1.317e-05 mol s^-1 g^-1, concentration(N,N-Dimethyl-4-nitrosoaniline) 2.8e-05 M